Organism: Marinomonas sp. (strain MWYL1)

Sub-pathway: isopentenyl diphosphate from 1-deoxy-D-xylulose 5-phosphate
Step 3 of 6: 4-diphosphocytidyl-2-C-methyl-D-erythritol kinase, gene ispE (Mmwyl1_3603), UniProt A6W1C6, EC 2.7.1.148
  4-CDP-2-C-methyl-D-erythritol + ATP = 4-CDP-2-C-methyl-D-erythritol 2-phosphate + ADP + H(+) [RHEA:18437]
  Function: Catalyzes the phosphorylation of the position 2 hydroxy group of 4-diphosphocytidyl-2C-methyl-D-erythritol.
  Evidence for the pathway: by sequence model
Step 5 of 6: 4-hydroxy-3-methylbut-2-en-1-yl diphosphate synthase (flavodoxin), gene ispG (Mmwyl1_1356), UniProt A6VV06, EC 1.17.7.3
  (2E)-4-hydroxy-3-methylbut-2-enyl diphosphate + oxidized [flavodoxin] + H2O + 2 H(+) = 2-C-methyl-D-erythritol 2,4-cyclic diphosphate + reduced [flavodoxin] [RHEA:43604]
  Cofactors: [4Fe-4S] cluster
  Function: Converts 2C-methyl-D-erythritol 2,4-cyclodiphosphate (ME-2,4cPP) into 1-hydroxy-2-methyl-2-(E)-butenyl 4-diphosphate.
  Evidence for the pathway: by sequence model

Pathway: isopentenyl diphosphate biosynthesis via DXP pathway (isoprenoid biosynthesis) in Marinomonas sp. (strain MWYL1).
